Fructose galactose metabolism

Organism: multiple species (generic pathway)
Source: PANTHER Pathway P02744

The main pathway for the degradation of fructose in the liver is via glycolysis. Before it can enter glycolysis, however, fructose has to unergo a series of enzymatic catalysis reactions, comprising a major part of fructose metabolism pathway. Galactose is also metabolized in the liver. The entry of galactose into glycolysis is mediated by an epimerization reaction of galactose 1-phosphate.
Reference: Biochemiscal Pathways - An Atlas of Biochemistry and Molecular Biology Edited by Gerhard Michal
Reference: Biochemistry by Voet and Voet
Reference: Color Atlas of Biochemistry by Jan Koolman and Klaus-Heinrich Rohm

Steps (the source gives no order; links and order are inferred where one step's product is used by another):

Step 1: State transition
Inputs: Galactose + ATP
Outputs: ADP + Galactose 1-phosphate
Next: step 2

Step 2: State transition
Inputs: Galactose 1-phosphate
Outputs: Glucose 1-phosphate
Enzyme or catalyst: Hexose 1-P uridyltransferase
Where:
  Hexose 1-P uridyltransferase: family of Homo sapiens GALT; Bos taurus GALT; Cryptococcus deneoformans JEC21 GAL7; Mus musculus Galt; Rattus norvegicus Galt; Saccharomyces cerevisiae S288C GAL7; Thermotoga maritima MSB8 galT
Next: step 3

Step 3: State transition
Inputs: Glucose 1-phosphate
Outputs: Glucose 6-phosphate
Next: step 5

Step 4: State transition
Inputs: Glucose
Outputs: Glucose 6-phosphate
Next: step 5

Step 5: State transition
Inputs: Glucose 6-phosphate
Outputs: Fructose 6-phosphate
Next: step 6

Step 6: State transition
Inputs: Fructose 6-phosphate
Outputs: Fructose 1,6-phosphate
Next: step 7

Step 7: Truncation
Inputs: Fructose 1,6-phosphate
Outputs: Dihydroxyacetone 3-P + Glyceraldehyde 3-P
Next: step 12

Step 8: State transition
Inputs: Sorbitol
Outputs: Fructose
Enzyme or catalyst: Hexokinase
Where:
  Hexokinase: family of Homo sapiens HK1, HK2, HKDC1; Drosophila melanogaster Hex-A; Entamoeba histolytica HM-1:IMSS EHI_098560; Macaca mulatta HKDC1, HK2, HK1; Mus musculus Hk2, Hk1, Hkdc1; Pan troglodytes HKDC1, HK2; Rattus norvegicus Hkdc1, Hk2; Saccharomyces cerevisiae S288C NGK1
Next: step 9

Step 9: State transition
Inputs: Fructose + ATP
Outputs: Fructose 1-Phosphate + ADP
Enzyme or catalyst: Ketohexokinase
Where:
  Ketohexokinase: family of Homo sapiens KHK; Mus musculus Khk; Pan troglodytes KHK; Rattus norvegicus Khk
Next: step 10

Step 10: Truncation
Inputs: Fructose 1-Phosphate
Outputs: Dihydroxyacetone 3-P + Glyceraldehyde
Enzyme or catalyst: Fructose bisphosphate aldolase
Where:
  Fructose bisphosphate aldolase: family of Homo sapiens ALDOA, ALDOC, ALDOB; Arabidopsis thaliana FBA8, FBA2, FBA1, FBA7, FBA6; Bos taurus ALDOB; Canis lupus familiaris ALDOB, A0A8I3PHH5; Danio rerio aldocb; Drosophila melanogaster Ald1; Gallus gallus ALDOB; Leishmania major ALD; Macaca mulatta ALDOB, ALDOC; Monodelphis domestica ALDOA, ALDOC; Mus musculus Aldoart2, Aldoa, Aldoc, Aldob, Aldoart1; Ornithorhynchus anatinus ALDOB, ALDOC; Oryza sativa Japonica Group ALDP; Pan troglodytes ALDOC, ALDOA, ALDOB; Plasmodium falciparum 3D7 FBPA; Rattus norvegicus Aldoa, Aldoc, Aldob
Next: step 13, step 11

Step 11: State transition
Inputs: Glyceraldehyde + ATP
Outputs: Glyceraldehyde 3-P + ADP
Enzyme or catalyst: Triokinase
Next: step 12

Step 12: Known transition omitted
Inputs: Glyceraldehyde 3-P
Outputs: Pyruvate

Step 13: State transition
Inputs: Glyceraldehyde + NADH + H+
Outputs: Glycerol + NAD+
Enzyme or catalyst: Aldehyde reductase

Step 14: State transition
Inputs: UDP Glucose
Outputs: UDP Galactose
Enzyme or catalyst: UDP Glucose 4 epimerase
Where:
  UDP Glucose 4 epimerase: family of Homo sapiens GALE; Escherichia coli K-12 galE; Mus musculus Gale; Rattus norvegicus Gale; Saccharomyces cerevisiae S288C GAL10; Trypanosoma brucei brucei TREU927 Tb11.02.0330
Next: step 15

Step 15: State transition
Inputs: UDP Galactose
Outputs: UDP Glucose
Enzyme or catalyst: Hexose 1-P uridyltransferase
Next: step 14

Participating genes (9): ALDOA, ALDOB, ALDOC, GALE, GALT, HK1, HK2, HKDC1, KHK